tau-Cadinol
KEGG compound C21695
Also called: 10beta-Cadin-4-en-10-ol

## Properties
Formula: C15H26O
Exact mass: 222.1984
Mol weight: 222.37

## Reactions
trans,trans-Farnesyl diphosphate + H2O <=> tau-Cadinol + Diphosphate (R11838, EC 4.2.3.173)

## Cross-references
PubChem: 350078272
